BANK1 (B-cell scaffold protein with ankyrin repeats 1)
Signalling relations curated in SPIKE. Organism: Homo sapiens.

Interacts with: LYN [PMID 11782428]; ITPR2 [PMID 11782428]